# 4-Ketocyclophosphamide
KEGG compound C07644

Properties
* Formula: C7H13Cl2N2O3P
* Exact mass: 274.0041
* Mol weight: 275.07

Reactions
* 4-Hydroxycyclophosphamide <=> 4-Ketocyclophosphamide (R08277, EC 1.14.14.-)

Pathways
* Drug metabolism - cytochrome P450 (map00982)

Cross-references
* CAS: 27046-19-1
* PubChem: 9846
* NIKKAJI: J78.702G
